Organism: Homo sapiens

Regulation collected from pathway and interaction resources:
- E2F4 (Transcription factor E2F4) regulates transcription of [this gene product] [ARACNe-GTEx, HTRIdb, ReMap, DoRothEA confidence C; PMID 17531812]
- EPAS1 (Endothelial PAS domain-containing protein 1) regulates transcription of [this gene product] [PAZAR; PMID 20061373]
- HIF1A (Hypoxia-inducible factor 1-alpha) regulates transcription of [this gene product] [HTRIdb; PMID 19828020]

Intercellular roles and location: extracellular, intracellular, plasma membrane, receptor, secreted, transmembrane

Target: ABCB6
Identifier: Q9NP58
Protein name: ATP-binding cassette sub-family B member 6